# Hydrocortisone cypionate
KEGG drug D00976

Properties
* Formula: C29H42O6
* Exact mass: 486.2981
* Mol weight: 486.64

Efficacy
* Anti-inflammatory, Glucocorticoid receptor agonist

Targets
* NR3C1 (GR)

Pathways of the targets
* Neuroactive ligand-receptor interaction (hsa04080)

Metabolism
* Enzyme: CYP3A

Class
* Anti-inflammatory
* DG01955  Corticosteroid
* DG02068  Glucocorticoid
* Metabolizing enzyme substrate
* DG01633  CYP3A/CYP3A4 substrate

Classification
* Anatomical Therapeutic Chemical (ATC) classification > A ALIMENTARY TRACT AND METABOLISM > A01 STOMATOLOGICAL PREPARATIONS > A01A STOMATOLOGICAL PREPARATIONS > A01AC Corticosteroids for local oral treatment > A01AC03 Hydrocortisone
* Anatomical Therapeutic Chemical (ATC) classification > A ALIMENTARY TRACT AND METABOLISM > A07 ANTIDIARRHEALS, INTESTINAL ANTIINFLAMMATORY/ANTIINFECTIVE AGENTS > A07E INTESTINAL ANTIINFLAMMATORY AGENTS > A07EA Corticosteroids acting locally > A07EA02 Hydrocortisone
* Anatomical Therapeutic Chemical (ATC) classification > C CARDIOVASCULAR SYSTEM > C05 VASOPROTECTIVES > C05A AGENTS FOR TREATMENT OF HEMORRHOIDS AND ANAL FISSURES FOR TOPICAL USE > C05AA Corticosteroids > C05AA01 Hydrocortisone
* Anatomical Therapeutic Chemical (ATC) classification > D DERMATOLOGICALS > D07 CORTICOSTEROIDS, DERMATOLOGICAL PREPARATIONS > D07A CORTICOSTEROIDS, PLAIN > D07AA Corticosteroids, weak (group I) > D07AA02 Hydrocortisone
* Anatomical Therapeutic Chemical (ATC) classification > D DERMATOLOGICALS > D07 CORTICOSTEROIDS, DERMATOLOGICAL PREPARATIONS > D07X CORTICOSTEROIDS, OTHER COMBINATIONS > D07XA Corticosteroids, weak, other combinations > D07XA01 Hydrocortisone
* Anatomical Therapeutic Chemical (ATC) classification > H SYSTEMIC HORMONAL PREPARATIONS, EXCL. SEX HORMONES AND INSULINS > H02 CORTICOSTEROIDS FOR SYSTEMIC USE > H02A CORTICOSTEROIDS FOR SYSTEMIC USE, PLAIN > H02AB Glucocorticoids > H02AB09 Hydrocortisone
* Anatomical Therapeutic Chemical (ATC) classification > S SENSORY ORGANS > S01 OPHTHALMOLOGICALS > S01B ANTIINFLAMMATORY AGENTS > S01BA Corticosteroids, plain > S01BA02 Hydrocortisone
* Anatomical Therapeutic Chemical (ATC) classification > S SENSORY ORGANS > S01 OPHTHALMOLOGICALS > S01C ANTIINFLAMMATORY AGENTS AND ANTIINFECTIVES IN COMBINATION > S01CB Corticosteroids/antiinfectives/mydriatics in combination > S01CB03 Hydrocortisone
* Anatomical Therapeutic Chemical (ATC) classification > S SENSORY ORGANS > S02 OTOLOGICALS > S02B CORTICOSTEROIDS > S02BA Corticosteroids > S02BA01 Hydrocortisone
* Drug groups > Anti-inflammatory > DG01955  Corticosteroid > DG02068  Glucocorticoid > DG00012  Hydrocortisone
* Drug groups > Metabolizing enzyme substrate > DG01633  CYP3A/CYP3A4 substrate > DG00012  Hydrocortisone
* Target-based classification of drugs > Nuclear receptors > Estrogen like receptors > 3-Ketosteroid receptor > NR3C1 (GR)
* Drug metabolizing enzymes and transporters [br08309.html] > Drug metabolizing enzymes

Comment
* Same as: C08176
* ATC code: A01AC03 A07EA02 C05AA01 D07AA02 D07XA01 H02AB09 S01BA02 S01CB03 S02BA01
* Chemical structure group: DG00012
* Product (DG00012): D00088<JP/US> D00165<US> D00977<JP> D00978<JP/US> D01619<JP/US> D01886<JP> D02288<US>

Cross-references
* CAS: 508-99-6
* PubChem: 7848039
* ChEBI: 5783
* LigandBox: D00976
* NIKKAJI: J6.244H
